PathWhiz transport with no transporter recorded (Rattus norvegicus)

PA(20:4(5Z,8Z,11Z,14Z)/20:4(5Z,8Z,11Z,14Z)): Mitochondrial Outer Membrane => Mitochondrial Inner Membrane
PA(20:4(5Z,8Z,11Z,14Z)/20:4(8Z,11Z,14Z,17Z)): Mitochondrial Outer Membrane => Mitochondrial Inner Membrane
PA(20:4(5Z,8Z,11Z,14Z)/22:5(4Z,7Z,10Z,13Z,16Z)): Mitochondrial Outer Membrane => Mitochondrial Inner Membrane
PA(20:4(5Z,8Z,11Z,14Z)/22:5(7Z,10Z,13Z,16Z,19Z)): Mitochondrial Outer Membrane => Mitochondrial Inner Membrane
PA(20:4(5Z,8Z,11Z,14Z)/22:6(4Z,7Z,10Z,13Z,16Z,19Z)): Mitochondrial Outer Membrane => Mitochondrial Inner Membrane
PA(20:4(8Z,11Z,14Z,17Z)/18:2(9Z,12Z)): Mitochondrial Outer Membrane => Mitochondrial Inner Membrane
PA(20:4(8Z,11Z,14Z,17Z)/20:1(11Z)): Mitochondrial Outer Membrane => Mitochondrial Inner Membrane
PA(20:4(8Z,11Z,14Z,17Z)/20:2(11Z,14Z)): Mitochondrial Outer Membrane => Mitochondrial Inner Membrane
PA(20:4(8Z,11Z,14Z,17Z)/20:3(5Z,8Z,11Z)): Mitochondrial Outer Membrane => Mitochondrial Inner Membrane
PA(20:4(8Z,11Z,14Z,17Z)/20:3(8Z,11Z,14Z)): Mitochondrial Outer Membrane => Mitochondrial Inner Membrane
PA(20:4(8Z,11Z,14Z,17Z)/20:4(5Z,8Z,11Z,14Z)): Mitochondrial Outer Membrane => Mitochondrial Inner Membrane
PA(20:4(8Z,11Z,14Z,17Z)/20:4(8Z,11Z,14Z,17Z)): Mitochondrial Outer Membrane => Mitochondrial Inner Membrane
PA(22:5(4Z,7Z,10Z,13Z,16Z)/16:0): Mitochondrial Outer Membrane => Mitochondrial Inner Membrane
PA(22:5(4Z,7Z,10Z,13Z,16Z)/16:1(9Z)): Mitochondrial Outer Membrane => Mitochondrial Inner Membrane
PA(22:5(4Z,7Z,10Z,13Z,16Z)/18:0): Mitochondrial Outer Membrane => Mitochondrial Inner Membrane
PA(22:5(4Z,7Z,10Z,13Z,16Z)/18:1(11Z)): Mitochondrial Outer Membrane => Mitochondrial Inner Membrane
PA(22:5(4Z,7Z,10Z,13Z,16Z)/18:1(9Z)): Mitochondrial Outer Membrane => Mitochondrial Inner Membrane
PA(22:5(4Z,7Z,10Z,13Z,16Z)/18:2(9Z,12Z)): Mitochondrial Outer Membrane => Mitochondrial Inner Membrane
PA(22:5(4Z,7Z,10Z,13Z,16Z)/20:4(5Z,8Z,11Z,14Z)): Mitochondrial Outer Membrane => Mitochondrial Inner Membrane
PA(22:5(4Z,7Z,10Z,13Z,16Z)/22:5(4Z,7Z,10Z,13Z,16Z)): Mitochondrial Outer Membrane => Mitochondrial Inner Membrane
PA(22:5(4Z,7Z,10Z,13Z,16Z)/22:5(7Z,10Z,13Z,16Z,19Z)): Mitochondrial Outer Membrane => Mitochondrial Inner Membrane
PA(22:5(4Z,7Z,10Z,13Z,16Z)/22:6(4Z,7Z,10Z,13Z,16Z,19Z)): Mitochondrial Outer Membrane => Mitochondrial Inner Membrane
PA(22:5(7Z,10Z,13Z,16Z,19Z)/16:0): Mitochondrial Outer Membrane => Mitochondrial Inner Membrane
PA(22:5(7Z,10Z,13Z,16Z,19Z)/16:1(9Z)): Mitochondrial Outer Membrane => Mitochondrial Inner Membrane
PA(22:5(7Z,10Z,13Z,16Z,19Z)/18:0): Mitochondrial Outer Membrane => Mitochondrial Inner Membrane
PA(22:5(7Z,10Z,13Z,16Z,19Z)/18:1(11Z)): Mitochondrial Outer Membrane => Mitochondrial Inner Membrane
PA(22:5(7Z,10Z,13Z,16Z,19Z)/18:1(9Z)): Mitochondrial Outer Membrane => Mitochondrial Inner Membrane
PA(22:5(7Z,10Z,13Z,16Z,19Z)/18:2(9Z,12Z)): Mitochondrial Outer Membrane => Mitochondrial Inner Membrane
PA(22:5(7Z,10Z,13Z,16Z,19Z)/20:4(5Z,8Z,11Z,14Z)): Mitochondrial Outer Membrane => Mitochondrial Inner Membrane
PA(22:5(7Z,10Z,13Z,16Z,19Z)/22:5(4Z,7Z,10Z,13Z,16Z)): Mitochondrial Outer Membrane => Mitochondrial Inner Membrane
PA(22:5(7Z,10Z,13Z,16Z,19Z)/22:5(7Z,10Z,13Z,16Z,19Z)): Mitochondrial Outer Membrane => Mitochondrial Inner Membrane
PA(22:5(7Z,10Z,13Z,16Z,19Z)/22:6(4Z,7Z,10Z,13Z,16Z,19Z)): Mitochondrial Outer Membrane => Mitochondrial Inner Membrane
PA(22:6(4Z,7Z,10Z,13Z,16Z,19Z)/16:0): Mitochondrial Outer Membrane => Mitochondrial Inner Membrane
PA(22:6(4Z,7Z,10Z,13Z,16Z,19Z)/16:1(9Z)): Mitochondrial Outer Membrane => Mitochondrial Inner Membrane
PA(22:6(4Z,7Z,10Z,13Z,16Z,19Z)/18:0): Mitochondrial Outer Membrane => Mitochondrial Inner Membrane
PA(22:6(4Z,7Z,10Z,13Z,16Z,19Z)/18:1(11Z)): Mitochondrial Outer Membrane => Mitochondrial Inner Membrane
PA(22:6(4Z,7Z,10Z,13Z,16Z,19Z)/18:1(9Z)): Mitochondrial Outer Membrane => Mitochondrial Inner Membrane
PA(22:6(4Z,7Z,10Z,13Z,16Z,19Z)/18:2(9Z,12Z)): Mitochondrial Outer Membrane => Mitochondrial Inner Membrane
PA(22:6(4Z,7Z,10Z,13Z,16Z,19Z)/20:2(11Z,14Z)): Mitochondrial Outer Membrane => Mitochondrial Inner Membrane
PA(22:6(4Z,7Z,10Z,13Z,16Z,19Z)/20:3(5Z,8Z,11Z)): Mitochondrial Outer Membrane => Mitochondrial Inner Membrane
PA(22:6(4Z,7Z,10Z,13Z,16Z,19Z)/20:3(8Z,11Z,14Z)): Mitochondrial Outer Membrane => Mitochondrial Inner Membrane
PA(22:6(4Z,7Z,10Z,13Z,16Z,19Z)/20:4(5Z,8Z,11Z,14Z)): Mitochondrial Outer Membrane => Mitochondrial Inner Membrane
PA(22:6(4Z,7Z,10Z,13Z,16Z,19Z)/20:4(8Z,11Z,14Z,17Z)): Mitochondrial Outer Membrane => Mitochondrial Inner Membrane
PA(22:6(4Z,7Z,10Z,13Z,16Z,19Z)/22:5(4Z,7Z,10Z,13Z,16Z)): Mitochondrial Outer Membrane => Mitochondrial Inner Membrane
PA(22:6(4Z,7Z,10Z,13Z,16Z,19Z)/22:5(7Z,10Z,13Z,16Z,19Z)): Mitochondrial Outer Membrane => Mitochondrial Inner Membrane
PA(22:6(4Z,7Z,10Z,13Z,16Z,19Z)/22:6(4Z,7Z,10Z,13Z,16Z,19Z)): Mitochondrial Outer Membrane => Mitochondrial Inner Membrane
3 Calcium: Extracellular Space => Cytoplasm
Nuclear factor NF-kappa-B p105 subunit: Cytoplasm => Nucleus
Betaine: Mitochondrion => cell
Dimethylglycine: cell => Mitochondrion
Cilazaprilat: Liver => Blood Vessel
Benazeprilat: Liver => Extracellular Space
Moexiprilat: Liver => Blood Vessel
Spiraprilat: Liver => Blood Vessel
Clopidogrel: Intestine, Epithelial Cell => Liver
Lidocaine: Liver, Endoplasmic Reticulum Membrane => Extracellular Space
Verapamil: Blood Vessel => Cardiomyocyte, Cell Membrane
LysoPA(10:0/0:0): Mitochondrial Outer Membrane => Endoplasmic Reticulum Membrane
LysoPA(8:0/0:0): Mitochondrial Outer Membrane => Endoplasmic Reticulum Membrane
LysoPA(12:0/0:0): Mitochondrial Outer Membrane => Endoplasmic Reticulum Membrane
LysoPA(19:0/0:0): Mitochondrial Outer Membrane => Endoplasmic Reticulum Membrane
LysoPA(21:0/0:0): Mitochondrial Outer Membrane => Endoplasmic Reticulum Membrane
LysoPA(a-21:0/0:0): Mitochondrial Outer Membrane => Endoplasmic Reticulum Membrane
LysoPA(a-25:0/0:0): Mitochondrial Outer Membrane => Endoplasmic Reticulum Membrane
LysoPA(i-19:0/0:0): Mitochondrial Outer Membrane => Endoplasmic Reticulum Membrane
LysoPA(i-20:0/0:0): Mitochondrial Outer Membrane => Endoplasmic Reticulum Membrane
LysoPA(i-21:0/0:0): Mitochondrial Outer Membrane => Endoplasmic Reticulum Membrane
LysoPA(i-22:0/0:0): Mitochondrial Outer Membrane => Endoplasmic Reticulum Membrane
LysoPA(i-24:0/0:0): Mitochondrial Outer Membrane => Endoplasmic Reticulum Membrane
Nuclear factor NF-kappa-B p105 subunit: Cytosol => Nucleus; Nuclear factor NF-kappa-B p100 subunit: Cytosol => Nucleus
Endonuclease G, mitochondrial: Mitochondrion => Cytoplasm (Active)
Endonuclease G, mitochondrial: Cytoplasm => Nucleus
3 Sodium: Cytosol => Extracellular Space; 2 Potassium: Cytosol <= Extracellular Space
Water: Cytosol <=> Extracellular Space
Sodium: Extracellular Space => Cytosol; Potassium: Extracellular Space => Cytosol; 2 Chloride ion: Extracellular Space => Cytosol
Organic Anion: Cytosol => Extracellular Space
Chloride ion: Cytosol => Extracellular Space; Potassium: Cytosol => Extracellular Space
Organic Cation: Cytosol => Extracellular Space
Hydrogen carbonate: Extracellular Space => Cytosol
Hydrogen carbonate: Cytosol => Extracellular Space
Prothrombin and coagulation factors VII, IX and X: Liver => Blood Vessel
Renin: Kidney => Blood Vessel
Angiotensinogen: Liver => Blood Vessel
Insulin: Pancreas, Beta cell, Cytoplasm => Extracellular Space
[Period circadian protein homolog 1:Cryptochrome-1]: Cytoplasm => Nucleus
Calcium: Extracellular Space => Cytoplasm (Active)
Ribosomal protein S6 kinase alpha-1: Cytoplasm => Nucleus
STAT5A homodimer complex: Cytoplasm => Nucleus
STAT5B homodimer complex: Cytoplasm => Nucleus
Calcium: Endoplasmic Reticulum => Cytoplasm
[Complement C5b:Complement component C6:Complement component C7]: Extracellular Space => Cell Membrane
Mitogen-activated protein kinase 8: Cytoplasm => Nucleus
Signal transducer and activator of transcription 3: Cytoplasm => Nucleus
STAT5A homodimer complex: cell => Nucleus
L-Glutamine: Extracellular Space => Cytoplasm